Possible Homo sapiens genes, matched automatically to the figure's text: PDK1, MTOR, BCL2, BAX

Caption: The PI3K/Akt signaling pathway. PI3K, phosphatidylinositol 3 kinase; Akt, protein kinase HIF, hypoxia-induced factor; FoxO3a, Forkhead box O3; mTOR, mammalian target of rapamycin; FRAP, FKBP-rapamycin associated protein; BCL2, B-cell lymphoma 2; Bax, Bcl-2-associated X protein; eNOS, endothelial cell nitric oxide synthase; cMyc, cellular Myc oncogene; HIF, hypoxia-inducible factor; GLUTs, glucose transporters; MCTs, monocarboxylate transporters; PKM2, pyruvate kinase muscle isozyme M2; PDH, pyruvate dehydrogenase (complex); PDK1, pyruvate dehydrogenase kinase 1; OxPhos, oxidative phosphorylation.
Paper: Metabolomic Profiling in Renal Cell Carcinoma Patients: News and Views. Gaetano Aurilio, et al. Cancers (Basel). 2021 Oct;13(20):5229. PMC8534108, F1
Pathway figure: Metabolomic Profiling in Renal Cell Carcinoma Patients: News and Views
